USP17L6P (Homo sapiens): relations recorded in Comparative Toxicogenomics Database

USP17L6P is affected by cadmium atom [PMID 24376830]; methylisothiazolinone [PMID 31629900].